Kanamycin biosynthesis: steps and enzymes across species

Class: Antibiotic biosynthesis. Curated in 2 organisms.

Members:
- 2'-deamino-2'-hydroxyneamine transaminase (EC 2.6.1.94, 2.6.1.93), 1 protein: neamine + 2-oxoglutarate = 6'-oxoparomamine + L-glutamate; 2'-deamino-2'-hydroxyneamine + 2-oxoglutarate = 2'-deamino-2'-hydroxy-6'-dehydroparomamine + L-glutamate
- L-glutamine:2-deoxy-scyllo-inosose aminotransferase (EC 2.6.1.100, 2.6.1.101), 1 protein: 2-deoxy-L-scyllo-inosose + L-glutamine = 2-deoxy-scyllo-inosamine + 2-oxoglutaramate; 3-amino-2,3-dideoxy-scyllo-inosose + L-glutamine = 2-deoxystreptamine + 2-oxoglutaramate
- 2-deoxy-scyllo-inosose synthase (EC 4.2.3.124), 1 protein: D-glucose 6-phosphate = 2-deoxy-L-scyllo-inosose + phosphate
- Putative L-glutamine:3-amino-2,3-dideoxy-scyllo-inosose aminotransferase (EC 2.6.1.101), 1 protein: 3-amino-2,3-dideoxy-scyllo-inosose + L-glutamine = 2-deoxystreptamine + 2-oxoglutaramate
- 2-deoxy-scyllo-inosamine dehydrogenase (EC 1.1.1.329), 1 protein: 2-deoxy-scyllo-inosamine + NADP(+) = 3-amino-2,3-dideoxy-scyllo-inosose + NADPH + H(+); 2-deoxy-scyllo-inosamine + NAD(+) = 3-amino-2,3-dideoxy-scyllo-inosose + NADH + H(+)
- Alpha-D-kanosaminyltransferase (EC 2.4.1.301), 1 protein: 2'-deamino-2'-hydroxyneamine + UDP-alpha-D-kanosamine = kanamycin A + UDP + H(+); neamine + UDP-alpha-D-kanosamine = kanamycin B + UDP + H(+); paromamine + UDP-alpha-D-kanosamine = kanamycin C + UDP + H(+); 2'-deamino-2'-hydroxyparomamine + UDP-alpha-D-kanosamine = kanamycin X + UDP + H(+)
- 2-deoxystreptamine glucosyltransferase (EC 2.4.1.284, 2.4.1.283), 1 protein: 2-deoxystreptamine + UDP-N-acetyl-alpha-D-glucosamine = 2'-N-acetylparomamine + UDP + H(+); 2-deoxystreptamine + UDP-alpha-D-glucose = 2'-deamino-2'-hydroxyparomamine + UDP + H(+)
- Kanamycin B dioxygenase (EC 1.14.11.37), 1 protein: kanamycin B + 2-oxoglutarate + O2 = 2'-dehydrokanamycin A + succinate + NH4(+) + CO2
- 2'-dehydrokanamycin reductase (EC 1.1.1.355), 1 protein: 2'-dehydrokanamycin A + NADPH + H(+) = kanamycin A + NADP(+)
- nebramycin 5' synthase (EC 6.1.2.2), 1 protein: tobramycin + carbamoyl phosphate + ATP + H2O = nebramycin 5' + AMP + phosphate + diphosphate + H(+); kanamycin A + carbamoyl phosphate + ATP + H2O = 6''-O-carbamoylkanamycin A + AMP + phosphate + diphosphate + H(+); carbamoyl phosphate + ATP + H2O = carbamoyl adenylate + phosphate + diphosphate; tobramycin + carbamoyl adenylate = nebramycin 5' + AMP + H(+); carbamoyl adenylate + kanamycin A = 6''-O-carbamoylkanamycin A + AMP + H(+)
